Protein: ark1
Species: Schizosaccharomyces pombe
Database: Gene Ontology annotations (PomBase)
Regulator gene: SPCC320.13c, aurora kinase

Targets (18):
- bir1 (SPCC962.02c), survivin Bir1: target of protein serine/threonine kinase activity, direct assay, PMID 11950927
- cnd2 (SPCC306.03c), condensin complex non-SMC subunit Cnd2: target of protein serine/threonine kinase activity, direct assay, during or as part of mitotic M phase, positive regulation of mitotic chromosome condensation, PMID 21540296; target of protein serine/threonine kinase activity, direct assay, PMID 21633354
- mra1 (SPAC18G6.07c), 18S rRNA pseudouridine methyltransferase Mra1: target of protein serine/threonine kinase activity, direct assay, PMID 21712547
- nsk1 (SPAC3G9.01), Clp1-interacting, microtubule plus-end binding Nsk1: target of protein serine/threonine kinase activity, direct assay, PMID 21712547
- sla1 (SPAC57A10.10c), La-motif domain-containing protein: target of protein serine/threonine kinase activity, direct assay, PMID 21712547
- mdb1 (SPACUNK4.14), BRCT domain protein Mdb1: target of protein serine/threonine kinase activity, direct assay, PMID 21712547
- png2 (SPBC1709.11c), chromatin modification family protein Png2: target of protein serine/threonine kinase activity, direct assay, PMID 21712547
- hmo1 (SPBC28F2.11), upstream binding transcription factor, RNA polymerase I specific, Hmo1: target of protein serine/threonine kinase activity, direct assay, PMID 21712547
- orc1 (SPBC29A10.15), origin recognition complex subunit Orc1: target of protein serine/threonine kinase activity, direct assay, PMID 21712547
- ctf18 (SPBC902.02c), Ctf18 RFC-like complex subunit Ctf18: target of protein serine/threonine kinase activity, direct assay, PMID 21712547
- elg1 (SPBC947.11c), DNA replication factor C complex subunit Elg1: target of protein serine/threonine kinase activity, direct assay, PMID 21712547
- spc7 (SPCC1020.02), outer kinetochore KNL network protein, KNL-1 family member, blinkin, Spc7: target of protein serine/threonine kinase activity, direct assay, PMID 21712547
- plo1 (SPAC23C11.16), Polo kinase Plo1: target of protein serine/threonine kinase activity, direct assay, during or as part of positive regulation of G2/M transition of mitotic cell cycle, PMID 21965528
- cnp3 (SPBC1861.01c), centromere protein: target of protein serine/threonine kinase activity, direct assay, during or as part of mitotic prophase, repair of mitotic kinetochore microtubule attachment defect, PMID 29180432
- mis12 (SPBC409.04c), MIS12/MIND complex Mis12: target of protein serine/threonine kinase activity, direct assay, during or as part of mitotic interphase, positive regulation of kinetochore assembly, PMID 29180432
- hht1 (SPAC1834.04), histone H3 h3.1: target of histone H3S10 kinase activity, direct assay, during or as part of mitotic chromosome condensation, PMID 11792803
- hht3 (SPBC1105.11c), histone H3 h3.3: target of histone H3S10 kinase activity, direct assay, during or as part of mitotic chromosome condensation, PMID 11792803
- hht2 (SPBC8D2.04), histone H3 h3.2: target of histone H3S10 kinase activity, direct assay, during or as part of mitotic chromosome condensation, PMID 11792803
